MKK4-ARRB2-JNK3 complex

Organism: Homo sapiens

Subunits:
Beta-arrestin-2 (ARRB2, UniProt P32121). Functions in regulating agonist-mediated G-protein coupled receptor (GPCR) signaling by mediating both receptor desensitization and resensitization processes. During homologous desensitization, beta-arrestins bind to the GPRK-phosphorylated receptor and sterically preclude its coupling to the cognate G-protein; the binding appears to require additional receptor determinants exposed only in the active receptor conformation. The beta-arrestins target many receptors for internalization by acting as endocytic adapters (CLASPs, clathrin-associated sorting proteins) and recruiting the GPRCs to the adapter protein 2 complex 2 (AP-2) in clathrin-coated pits (CCPs). However, the extent of beta-arrestin involvement appears to vary significantly depending on the receptor, agonist and cell type. Internalized arrestin-receptor complexes traffic to intracellular endosomes, where they remain uncoupled from G-proteins. Two different modes of arrestin-mediated internalization occur. Class A receptors, like ADRB2, OPRM1, ENDRA, D1AR and ADRA1B dissociate from beta-arrestin at or near the plasma membrane and undergo rapid recycling. Class B receptors, like AVPR2, AGTR1, NTSR1, TRHR and TACR1 internalize as a complex with arrestin and traffic with it to endosomal vesicles, presumably as desensitized receptors, for extended periods of time. Receptor resensitization then requires that receptor-bound arrestin is removed so that the receptor can be dephosphorylated and returned to the plasma membrane. Mediates endocytosis of CCR7 following ligation of CCL19 but not CCL21. Involved in internalization of P2RY1, P2RY4, P2RY6 and P2RY11 and ATP-stimulated internalization of P2RY2. Involved in phosphorylation-dependent internalization of OPRD1 and subsequent recycling or degradation. Involved in ubiquitination of IGF1R. Beta-arrestins function as multivalent adapter proteins that can switch the GPCR from a G-protein signaling mode that transmits short-lived signals from the plasma membrane via small molecule second messengers and ion channels to a beta-arrestin signaling mode that transmits a distinct set of signals that are initiated as the receptor internalizes and transits the intracellular compartment. Acts as signaling scaffold for MAPK pathways such as MAPK1/3 (ERK1/2) and MAPK10 (JNK3). ERK1/2 and JNK3 activated by the beta-arrestin scaffold are largely excluded from the nucleus and confined to cytoplasmic locations such as endocytic vesicles, also called beta-arrestin signalosomes. Acts as signaling scaffold for the AKT1 pathway. GPCRs for which the beta-arrestin-mediated signaling relies on both ARRB1 and ARRB2 (codependent regulation) include ADRB2, F2RL1 and PTH1R. For some GPCRs the beta-arrestin-mediated signaling relies on either ARRB1 or ARRB2 and is inhibited by the other respective beta-arrestin form (reciprocal regulation). Increases ERK1/2 signaling in AGTR1- and AVPR2-mediated activation (reciprocal regulation). Involved in CCR7-mediated ERK1/2 signaling involving ligand CCL19. Is involved in type-1A angiotensin II receptor/AGTR1-mediated ERK activity. Is involved in type-1A angiotensin II receptor/AGTR1-mediated MAPK10 activity. Is involved in dopamine-stimulated AKT1 activity in the striatum by disrupting the association of AKT1 with its negative regulator PP2A. Involved in AGTR1-mediated chemotaxis. Appears to function as signaling scaffold involved in regulation of MIP-1-beta-stimulated CCR5-dependent chemotaxis. Involved in attenuation of NF-kappa-B-dependent transcription in response to GPCR or cytokine stimulation by interacting with and stabilizing CHUK. Suppresses UV-induced NF-kappa-B-dependent activation by interacting with CHUK. The function is promoted by stimulation of ADRB2 and dephosphorylation of ARRB2. Involved in p53/TP53-mediated apoptosis by regulating MDM2 and reducing the MDM2-mediated degradation of p53/TP53. May serve as nuclear messenger for GPCRs. Upon stimulation of OR1D2, may be involved in regulation of gene expression during the early processes of fertilization. Also involved in regulation of receptors other than GPCRs. Involved in endocytosis of TGFBR2 and TGFBR3 and down-regulates TGF-beta signaling such as NF-kappa-B activation. Involved in endocytosis of low-density lipoprotein receptor/LDLR. Involved in endocytosis of smoothened homolog/Smo, which also requires ADRBK1. Involved in endocytosis of SLC9A5. Involved in endocytosis of ENG and subsequent TGF-beta-mediated ERK activation and migration of epithelial cells. Involved in Toll-like receptor and IL-1 receptor signaling through the interaction with TRAF6 which prevents TRAF6 autoubiquitination and oligomerization required for activation of NF-kappa-B and JUN. Involved in insulin resistance by acting as insulin-induced signaling scaffold for SRC, AKT1 and INSR. Involved in regulation of inhibitory signaling of natural killer cells by recruiting PTPN6 and PTPN11 to KIR2DL1. Involved in IL8-mediated granule release in neutrophils. Involved in the internalization of the atypical chemokine receptor ACKR3.
Dual specificity mitogen-activated protein kinase kinase 4 (MAP2K4, UniProt P45985), EC 2.7.12.2. Dual specificity protein kinase which acts as an essential component of the MAP kinase signal transduction pathway. Essential component of the stress-activated protein kinase/c-Jun N-terminal kinase (SAP/JNK) signaling pathway. With MAP2K7/MKK7, is the one of the only known kinase to directly activate the stress-activated protein kinase/c-Jun N-terminal kinases MAPK8/JNK1, MAPK9/JNK2 and MAPK10/JNK3. MAP2K4/MKK4 and MAP2K7/MKK7 both activate the JNKs by phosphorylation, but they differ in their preference for the phosphorylation site in the Thr-Pro-Tyr motif. MAP2K4 shows preference for phosphorylation of the Tyr residue and MAP2K7/MKK7 for the Thr residue. The phosphorylation of the Thr residue by MAP2K7/MKK7 seems to be the prerequisite for JNK activation at least in response to proinflammatory cytokines, while other stimuli activate both MAP2K4/MKK4 and MAP2K7/MKK7 which synergistically phosphorylate JNKs. MAP2K4 is required for maintaining peripheral lymphoid homeostasis. The MKK/JNK signaling pathway is also involved in mitochondrial death signaling pathway, including the release cytochrome c, leading to apoptosis. Whereas MAP2K7/MKK7 exclusively activates JNKs, MAP2K4/MKK4 additionally activates the p38 MAPKs MAPK11, MAPK12, MAPK13 and MAPK14.
Mitogen-activated protein kinase 10 (MAPK10, UniProt P53779), EC 2.7.11.24. Responds to activation by environmental stress and pro- inflammatory cytokines by phosphorylating a number of transcription factors, primarily components of AP-1 such as c-Jun and ATF2 and thus regulates AP-1 transcriptional activity. Required for stress-induced neuronal apoptosis and the pathogenesis of glutamate excitotoxicity